Caption: Schematic of the known P. aeruginosa T3 regulation. Solid lines indicate direct connections (protein-protein interaction, direct binding to the promoter region, or compound synthesis), and dashed lines indicate indirect connections or hypothetical regulatory links. Host cell contact and Ca2+ depletion induce T3SS in two independent cascades, the activation of ExsE secretion via a T3SS to relieve ExsA from the antiactivator ExsD and the activation of CyaB, an adenylate cyclase, to increase cAMP levels in cells, which in turn activates the cAMP binding regulator Vfr. Besides these cascades, P. aeruginosa has other pathways to perceive unknown environmental signals. Upon contact with environmental stimuli, GacS phosphorylates GacA, which in turn activates the expression of small regulatory RNAs RsmY and RsmZ. The expression of exsA is induced by RsmA, a carbon storage regulator, which can be sequestered by those small regulatory RNAs. The GacA-PsrA regulatory pathway has been demonstrated in P. chlororaphis and likely exists in P. aeruginosa as well. A transcriptional regulator, PsrA, directly binds to the promoter region of the exsCEBA operon to activate exsA expression. Simultaneously, PsrA negatively regulates exsA expression through RpoS. In this study, we found that TS027 and TS103 alter the promoter activity of exoS (ExsA regulon) through GacSA-RsmYZ-RsmA-ExsA. TS103 may induce exsA expression through PsrA-RpoS independently of GacSA.
Paper: Derivatives of Plant Phenolic Compound Affect the Type III Secretion System of Pseudomonas aeruginosa via a GacS-GacA Two-Component Signal Transduction System. Akihiro Yamazaki, et al. Antimicrob Agents Chemother. 2012 Jan;56(1):36-43. PMC3256035, F6
Pathway figure: Schematic of the known P
